Pak1ip1 (MGI:MGI:1915333)
Organism: Mus musculus
Type: Gene Ontology causal activity model

Annotated activities:
- Pak1ip1 acts causally upstream of or within cell population proliferation (occurs in palatal shelf) [PMID 23935987]
- Pak1ip1 acts causally upstream of or within roof of mouth development [PMID 23935987]
- Pak1ip1 has protein binding; input Mdm2 [PMID 23935987]
Other statements:
- Pak1ip1 (located in nucleolus) [PMID 23935987]